RHEA:86475: docosanoate(out) = docosanoate(in)

Left side:
- docosanoate [behenate] (outside): CHEBI:23858; formula C22H43O2, charge -1; SMILES CCCCCCCCCCCCCCCCCCCCCC(=O)[O-]
Right side:
- docosanoate [behenate] (inside): CHEBI:23858; formula C22H43O2, charge -1; SMILES CCCCCCCCCCCCCCCCCCCCCC(=O)[O-]
Reaction SMILES (left to right): CCCCCCCCCCCCCCCCCCCCCC(=O)[O-]>>CCCCCCCCCCCCCCCCCCCCCC(=O)[O-]
Status: approved, transport across a membrane, chemically balanced.
Specific form of: a long-chain fatty acid(out) = a long-chain fatty acid(in) (RHEA:39283)

Enzymes curated in Swiss-Prot (5 proteins, 5 organisms):
- Rattus norvegicus (Rat): Cd36, Platelet glycoprotein 4 (Q07969; experimental; PMID:18332148)
- Bos taurus (Bovine): CD36, Platelet glycoprotein 4 (P26201; by similarity)
- Homo sapiens (Human): CD36, Platelet glycoprotein 4 (P16671; by similarity)
- Mesocricetus auratus (Golden hamster): CD36, Platelet glycoprotein 4 (P70110; by similarity)
- Mus musculus (Mouse): Cd36, Platelet glycoprotein 4 (Q08857; curator inference; PMID:18332148)

Literature: PMID:18332148
